Relations of Homo sapiens MYO5C in Comparative Toxicogenomics Database, through Pathway Commons
This database curates links between chemicals and genes. Its gene-to-gene pairs are inferred by rule, often only because both genes are linked to the same chemical, so the cited papers may not show a direct effect.

MYO5C has its expression controlled by NOG [PMID 27188386]; TGFB1 [PMID 30165855].
MYO5C has its state changed by AQP7 [PMID 11972053, 32406909]; AQP9 [PMID 11972053, 19341753, 32406909]; AS3MT [PMID 28537708, 32406909]; CTSL [PMID 23968587, 32406909]; GSTO1 [PMID 16930657, 32406909]; PNP [PMID 12928150, 19248796, 32406909]; SLCO1B1 [PMID 16479312, 32406909].
MYO5C is affected by (+)-catechin [PMID 24763279]; 17beta-estradiol [PMID 30165855]; 2,3,7,8-tetrachlorodibenzodioxine [PMID 21632981, 33956508]; 3-Nitrobenzanthrone [PMID 34036453]; Arsenic [PMID 25304211]; BKM120 [PMID 36139627]; CGP 52608 [PMID 28238834]; N(alpha)-methyl-L-tryptophan [PMID 31054353]; aflatoxin B1 [PMID 30157460]; all-trans-retinoic acid [PMID 23724009]; arsenite(3-) [PMID 32406909]; azathioprine [PMID 22623647]; benzo[a]pyrene [PMID 20106945, 21632981, 21839799, 26238291, 27901495, 30157460]; benzo[e]pyrene [PMID 30157460]; bisphenol A [PMID 31629898]; butanal [PMID 26079696]; cisplatin [PMID 27392435]; cobalt dichloride [PMID 19376846]; copper(II) oxide [PMID 22077320]; copper(II) sulfate [PMID 19549813]; cyclosporin A [PMID 25562108]; deoxynivalenol [PMID 26763390, 35307453]; dinophysistoxin 1 [PMID 28939011]; dorsomorphin [PMID 27188386]; methapyrilene [PMID 30157460].
MYO5C is affected by nickel atom [PMID 24768652, 25583101]; nickel sulfate [PMID 22714537]; paracetamol [PMID 21420995]; phenol red [PMID 31629898]; phenylmercury acetate [PMID 26272509, 27188386]; silicon dioxide [PMID 25351596]; sotorasib [PMID 36139627]; tert-butyl hydroperoxide [PMID 15336504]; trametinib [PMID 36139627]; trichostatin A [PMID 24935251]; tunicamycin [PMID 29453283]; urethane [PMID 28818685]; valproic acid [PMID 21427059, 23179753, 24935251, 25979313, 26272509, 27188386].
MYO5C is in a complex with G3BP1; RORA.